# Uveitis
Organism: Homo sapiens
Source: DisGeNet, disease

Members (9):
ALB, CALB2, CRYAA, CRYBB2, HSPA9, RBP3, SAG, SERPINF1, SOD2